Possible Homo sapiens genes, matched automatically to the figure's text: WTAPP1, EIF3B, CTNNB1, WTAP, ATG7, WEE1, IDH1, DCK

Caption: The role of HuR during Wnt/β-catenin signaling pathway, autophagy and drug resistance in pancreatic cancer. LncRNA can induce HuR to bind to mRNA to promote the translation of downstream factors, or directly bind to HuR to recruit EIF3B to the mRNA translation initiation site, which ultimately manifests as autophagy and Wnt/β-catenin pathway activation. In response to different external stresses, HuR is translocated from the nucleus to the cytoplasm, where HuR can up-regulate specific factors to regulate drug resistance of pancreatic cancer cells under the conditions of DNA damage, hypoglycemia and gemcitabine treatment
Paper: LncRNAs as nodes for the cross-talk between autophagy and Wnt signaling in pancreatic cancer drug resistance. Yuhan Huang, et al. Int J Biol Sci. 2024;20(7). PMC11077374, F3
Pathway figure: HuR during Wnt/Beta-catenin signaling pathway, autophagy and drug resistance in pancreatic cancer
